Organism: Mus musculus
Source: CORUM
Cell line: NIH 3T3 cells
Purification: electrophoretic mobility supershift assay
Reference: PMID 10593926

Subunits (2):
- Mlx (MAX-like protein X): Max-like protein X 
- Mxd1 (MAX dimerization protein 1): Max dimerization protein 1

Complex: Mlx-Mad1 complex
Functions: negative regulation of transcription, DNA-templated; DNA binding; nucleus
